Protein: RAP1GAP (RAP1 GTPase activating protein)
Organism: Homo sapiens
Source: PhosphoSitePlus regulatory sites
Protein type: GAP; GAP, Ras; Motility/polarity/chemotaxis
UniProt: P47736

Modified sites with a known effect (3):
- S441 phosphorylation: VIRSRSQsMDAMGLS | function: activity, induced | note: increased Rap1 activity | PMID 19218462
- S499 phosphorylation: PFGSRRSsAIGIENI | function: activity, induced | note: increased Rap1 activity | PMID 19218462
- S525 phosphorylation: AGQKTPDsGHVSQEP | function: protein degradation; molecular association, regulation; ubiquitination | process: cell growth, induced | protein binding: BTRC (induced) | note: Rap1GAP degradation is required for cell proliferation. | PMID 14660640; 25329897
